Compound: Turicine
KEGG compound C21513
Also called: (+)-Turicine; cis-4-Hydroxy-D-proline betaine

Properties
Formula: C7H13NO3
Exact mass: 159.0895
Mol weight: 159.18

Reactions
(-)-Betonicine <=> Turicine (R11630, EC 5.1.1.22)

Cross-references
CAS: 515-24-2
PubChem: 336445151
PDB-CCD: 4OP[PDBj]
